Ortholog: cannabinoid receptor 1
KEGG ortholog K04277
Symbol: CNR1

Pathways:
  Rap1 signaling pathway (map04015)
  Neuroactive ligand-receptor interaction (map04080)
  Thermogenesis (map04714)
  Retrograde endocannabinoid signaling (map04723)

Functional classification:
  KEGG Orthology (KO) > Brite Hierarchies > Protein families: signaling and cellular processes > G protein-coupled receptors
  G protein-coupled receptors > Rhodopsin family > Others > Cannabinoid

Genes in model organisms:
  Homo sapiens (human): CNR1
  Mus musculus (house mouse): Cnr1
  Rattus norvegicus (rat): Cnr1
  Danio rerio (zebrafish): cnr1

Cross-references:
  GO: 0004949
  TC: 9.A.14.2.2

References:
  Ryberg E et al. Identification and characterisation of a novel splice variant of the human CB1 receptor. FEBS Lett 579:259-64 (2005) doi:10.1016/j.febslet.2004.11.085
